Pathway figure: Prediction of CIAPIN1 (Cytokine-Induced Apoptosis Inhibitor 1) Signaling Pathway and Its Role in Cholangiocarcinoma Metastasis
Paper: Prediction of CIAPIN1 (Cytokine-Induced Apoptosis Inhibitor 1) Signaling Pathway and Its Role in Cholangiocarcinoma Metastasis. Son Dinh An Truong, et al. J Clin Med. 2022 Jul;11(13):3826. PMC9267148, F7
Candidate Homo sapiens genes, from OCR of the figure and alias matching: NRG1, PARD6A, ERBB2, ERBB3, CIAPIN1, PARD3, TGFBR1, SHC1, NOS1, SMAD2, SMAD4, ADRA1A, ZFYVE9, ITPR1, CACNA1A, FOXH1, SKI, SKIL, CSNK2A1
Candidate Mus musculus genes, from OCR of the figure and alias matching: Nrg1, Pard6a, Erbb2, Erbb3, Ciapin1, Pard3, Tgfbr1, Shc1, Nos1, Smad2, Smad4, Adra1a, Zfyve9, Itpr1, Cacna1a, Foxh1, Ski, Skil, Csnk2a1

Caption: Specific prediction of CIAPIN 1 signaling pathway in metastasis of CCA cells. CIAPIN1 was predicted to be involved in the transforming growth factor beta (TGF-β) and SMADs signaling pathway through NOS1 in the metastasis process of CCA cells (red rectangle). Thicker lines represent strong associations. Thin lines represent weak associations.
